Intraflagellar transport complex A
Organism: Drosophila melanogaster
Complex Portal accession: CPX-2702

IFT particles, composed of the IFT-A and IFT-B (CPX-2704) complexes, enable bidirectional motility along axoneme microtubules essential for the formation (ciliogenesis) and maintenance of cilia that assemble within a membrane projection from the cell surface. Outward or anterograde movement from the cell body to the ciliary tip is powered by kinesin-2 while the inward or retrograde movement back to the cell body is powered by cytoplasmic Dynein-2 motor.

Gene Ontology: intraciliary transport particle A (GO:0030991); cilium assembly (GO:0060271); cilium (GO:0005929); intraciliary retrograde transport (GO:0035721)

Components:
Oseg6 (UniProt A1ZBM3)
rempA (UniProt Q7KTZ4)
IFT43 (UniProt Q9VK67)
Oseg1 (UniProt Q9VSJ6)
Oseg4 (UniProt Q9W097)

Evidence: biological system reconstruction evidence based on inference from background scientific knowledge used in manual assertion (ECO:0005547)
References: PMID 16435301, PMID 15137945, PMID 23569277